RHEA:62392: levoglucosan dehydrogenase

Enzyme classification: EC 1.1.1.425, levoglucosan dehydrogenase
Equation: levoglucosan + NAD(+) = 3-dehydrolevoglucosan + NADH + H(+)
Left side:
- levoglucosan: CHEBI:30997; formula C6H10O5, charge 0; SMILES O[C@@H]1[C@@H](O)[C@@H]2OC[C@@H](O2)[C@H]1O
- NAD(+) [NAD(1−)]: CHEBI:57540; formula C21H26N7O14P2, charge -1; SMILES NC(=O)c1ccc[n+]([C@@H]2O[C@H](COP(=O)([O-])OP(=O)([O-])OC[C@H]3O[C@@H](n4cnc5c(N)ncnc54)[C@H](O)[C@@H]3O)[C@@H](O)[C@H]2O)c1
Right side:
- 3-dehydrolevoglucosan: CHEBI:144894; formula C6H8O5, charge 0; SMILES O=C1[C@@H](O)[C@@H]2OC[C@@H](O2)[C@H]1O
- NADH [NADH(2−)]: CHEBI:57945; formula C21H27N7O14P2, charge -2; SMILES NC(=O)C1=CN([C@@H]2O[C@H](COP(=O)([O-])OP(=O)([O-])OC[C@H]3O[C@@H](n4cnc5c(N)ncnc54)[C@H](O)[C@@H]3O)[C@@H](O)[C@H]2O)C=CC1
- H(+) [hydron]: CHEBI:15378; formula H, charge 1; SMILES [H+]
Reaction SMILES (left to right): O[C@@H]1[C@@H](O)[C@@H]2OC[C@@H](O2)[C@H]1O.NC(=O)C1=CC=C[N+]([C@@H]2O[C@H](COP(=O)([O-])OP(=O)([O-])OC[C@H]3O[C@@H](N4C=NC5=C4N=CN=C5N)[C@H](O)[C@@H]3O)[C@@H](O)[C@H]2O)=C1>>O=C1[C@@H](O)[C@@H]2OC[C@@H](O2)[C@H]1O.NC(=O)C1=CN([C@@H]2O[C@H](COP(=O)([O-])OP(=O)([O-])OC[C@H]3O[C@@H](N4C=NC5=C4N=CN=C5N)[C@H](O)[C@@H]3O)[C@@H](O)[C@H]2O)C=CC1.[H+]
Status: approved, chemically balanced.
Gene Ontology function: GO:0004022 alcohol dehydrogenase (NAD+) activity
Cross-references: MetaCyc RXN-20952
Specific form of: a secondary alcohol + NAD(+) = a ketone + NADH + H(+) (RHEA:10740)

Enzymes curated in Swiss-Prot (1 proteins, 1 organisms):
- Pseudarthrobacter phenanthrenivorans (strain DSM 18606 / JCM 16027 / LMG 23796 / Sphe3) (Arthrobacter phenanthrenivorans): lgdh, Levoglucosan dehydrogenase (F0M433; physiological direction left-to-right; experimental; PMID:30224354)

Literature: PMID:30224354, PMID:7765713
